Depiction of NADPH’s Roles in Cellular Metabolism
NADPH Dynamics: Linking Insulin Resistance and β-Cells Ferroptosis in Diabetes Mellitus. Dong-Oh Moon, et al. Int J Mol Sci. 2024 Jan;25(1). PMC10779351, F1

Depiction of NADPH’s Roles in Cellular Metabolism. NADPH is shown as a key coenzyme in cellular processes, primarily in ROS scavenging by transforming and detoxifying O2− and H2O2 and in ROS production via NADPH oxidases. It also plays a crucial role in biosynthesis, aiding in fatty acid elongation and cholesterol synthesis. (A) depicts the ROS scavenging mechanisms where NADPH is utilized in the enzymatic reaction that regenerates GSH from its GSSG via GR. This reduced GSH then aids GPX in detoxifying H2O2 into water, a vital process for controlling oxidative stress within the cell. (B) contrasts with the antioxidative role by illustrating NADPH as a substrate for the NADPH oxidase complex, which catalyzes the production of O2−. These radicals are key signaling molecules that activate various kinases such as JNK, P38, IKK, and PKCδ, thereby implicating NADPH in the modulation of cellular stress responses. (C) transitions into the realm of lipid metabolism, detailing NADPH’s essential function in the synthesis of fatty acids. It traces the metabolic flow from glucose to pyruvate, then to acetyl-CoA, and its subsequent carboxylation to malonyl-CoA, followed by elongation to palmitoyl-CoA via fatty acid synthase (Fas), a process reliant on NADPH. The series of reactions leading to the formation of triacylglycerol accentuates the role of NADPH as a reducing agent in the biosynthesis of complex lipids. P represents a phosphate group. (D) outlines the cholesterol synthesis pathway, where NADPH again plays a crucial role as a reducing agent, particularly in the conversion of HMG-CoA to mevalonate by HMG-CoA reductase. The pathway is further detailed through subsequent conversions to intermediate compounds like isopentenyl pyrophosphate and farnesyl pyrophosphate, culminating in the production of cholesterol, underscoring the significance of NADPH in the synthesis of this vital lipid molecule. Cartoon in Figure 1 was created with BioRender.com

Possible Homo sapiens genes, matched automatically to the figure's text: SOD1, SOD2, SOD3, GPX1, GPX2, GPX3, GPX4, GPX5, GPX6, GPX7, GPX8, DECR1, CYBA, CYBB, DUOX1, DUOX2, NCF1, NCF2, NCF4, NOX1, NOX3, NOX4, NOX5, RAC1, ACACA, BMS1, ACACB, FAS, FASN, MAPK8, MAPK9, MAPK10, CRK, MAPK14, MAPK1, AIMP2, GRAP2, AHSA1, POLDIP2, MAPK11, MAPK12, MAPK13, CHUK, IKBKB, IKBKG, IKBKE, TBK1, SCD, PPAT, GPAM, MGAT1, MGAT2, MGAT3, MGAT4A, MGAT4B, MGAT4C, MGAT4D, MGAT5, MGAT5B, BMPR2, DGAT1
